Reaction: H2O + N-[(R)-3-Hydroxybutyryl]-2,3-diaminopropionyl-L-leucyl-D-leucyl-L-valyl-L-aspartyl-D-leucyl-L-leucyl-N-acetylcysteamine thioester <-> N-Acetylcysteamine + N-[(R)-3-Hydroxybutyryl]-2,3-diaminopropionyl-L-leucyl-D-leucyl-L-valyl-L-aspartyl-D-leucyl-L-leucine (SABIO-RK)

Bacillus subtilis: Thiolester hydrolases (EC 3.1.2), srfAD (Q08788). Source: Characterization of the surfactin synthetase C-terminal thioesterase domain as a cyclic depsipeptide synthase (PMID 12416979).
  - H2O + N-[(R)-3-Hydroxybutyryl]-2,3-diaminopropionyl-L-leucyl-D-leucyl-L-valyl-L-aspartyl-D-leucyl-L-leucyl-N-acetylcysteamine thioester => N-Acetylcysteamine + N-[(R)-3-Hydroxybutyryl]-2,3-diaminopropionyl-L-leucyl-D-leucyl-L-valyl-L-aspartyl-D-leucyl-L-leucine